Relations of Homo sapiens HMGN2P41 in Comparative Toxicogenomics Database, through Pathway Commons

HMGN2P41 is affected by bis(2-chloroethyl) sulfide [PMID 25102026].